A drug group

## Class
- Antineoplastic
- DG01918  Tyrosine kinase inhibitor
- DG03136  ALK inhibitor
- Metabolizing enzyme substrate
- DG01633  CYP3A/CYP3A4 substrate
- DG02913  CYP3A4 substrate

This drug group is Alectinib.
KEGG drug group DG01625

## Members
- D10542  Alectinib (USAN/INN)
- D10450  Alectinib hydrochloride (JAN)  <JP/US>

## Comment
- ATC code: L01ED03
